Pathway: osmoregulated periplasmic glucan (OPG) biosynthesis
Organism: Escherichia coli (strain 55989 / EAEC)

Class: Glycan metabolism

Member: Phosphoglycerol transferase I, gene mdoB (EC55989_5021), UniProt B7LE10, EC 2.7.8.20
  a phosphatidylglycerol + a membrane-derived-oligosaccharide D-glucose = a 1,2-diacyl-sn-glycerol + a membrane-derived-oligosaccharide 6-(glycerophospho)-D-glucose.
  Location: Cell inner membrane; Multi-pass membrane protein
  Evidence for the pathway: by sequence model
Member: Glucans biosynthesis protein C, gene mdoC (EC55989_1160), UniProt B7LFF7, EC 2.1.-.-
  Location: Cell membrane; Multi-pass membrane protein
  Function: Necessary for the succinyl substitution of periplasmic glucans. Could catalyze the transfer of succinyl residues from the cytoplasmic side of the membrane to the nascent glucan backbones on the periplasmic side of the membrane.
  Evidence for the pathway: by sequence model
Member: Glucans biosynthesis protein G, gene mdoG (EC55989_1163), UniProt B7LFG0
  Location: Periplasm
  Function: Involved in the biosynthesis of osmoregulated periplasmic glucans (OPGs).
  Evidence for the pathway: by sequence model
